Abiotic Stress Generates ROS That Signal Expression of Anionic Glutamate Dehydrogenases to Form Glutamate for Proline Synthesis in Tobacco and Grapevine
Abiotic Stress Generates ROS That Signal Expression of Anionic Glutamate Dehydrogenases to Form Glutamate for Proline Synthesis in Tobacco and Grapevine. Damianos S. Skopelitis, et al. Plant Cell. 2006 Oct;18(10):2767-2781. PMC1626620, F1

Potential Role of GDH under Stress Conditions.Abiotic stresses result in ROS generation, inducing protease activity, increases in intracellular ammonium ions, and expression of gdh-NAD;A1, which participates, along with the GS/GOGAT pathway, in NH4+ assimilation. The supply of 2OG for Glu synthesis is provided by isocitrate deamination catalyzed by I(C)DHs. Glu synthesis under stress conditions by GDH is shifted to Pro synthesis. The enzymes involved in this metabolic scheme include the following: GS1, cytosolic glutamine synthetase; GS2, chloroplastic glutamine synthetase; IDH, mitochondrial isocitrate dehydrogenase; and ICDH, cytosolic isocitrate dehydrogenase.
